Relations of Homo sapiens KCNMA1 in Comparative Toxicogenomics Database, through Pathway Commons
Pathway Commons computed the links between genes from records about chemicals. Many just mean that two genes share a chemical or a treatment in the cited papers.

KCNMA1 controls expression of BCL2.
KCNMA1 has its expression controlled by INS [PMID 28628672]; TGFB1 [PMID 30165855].
KCNMA1 has its state changed by AGL [PMID 21413024, 24700805]; AHR [PMID 8738555, 21413024]; DEK [PMID 21413024, 28558019]; ESR1 [PMID 21413024, 31520823]; FAM66C [PMID 21413024, 34418280]; FGF21 [PMID 15902306, 21413024]; G3BP1 [PMID 21413024, 35945655]; HNF1B [PMID 21413024, 32623698]; IGF1 [PMID 21413024, 29330302]; INS [PMID 3511099, 7956951, 8725009, 8895337, 9589670, 11162573 and 20 more]; KCND2 [PMID 21413024, 34418280]; LPL [PMID 20628023, 21413024]; MIR23B [PMID 21413024, 34418280]; NAT2 [PMID 21413024]; NR0B2 [PMID 21413024, 22062806]; NR1I2 [PMID 21413024, 24204015, 26616219]; NUPR1 [PMID 16822955, 21413024]; PKM [PMID 21413024, 22574221]; PON2 [PMID 16185677, 21413024]; PPARA [PMID 20404010, 21413024]; PPARG [PMID 21413024, 32623698]; RBP4 [PMID 21413024, 31228551]; RETN [PMID 14671216, 21413024]; RNASEL [PMID 21413024, 24651439]; SGK2 [PMID 21413024, 24204015].
KCNMA1 has its state changed by SLC22A1 [PMID 9260930, 9830022, 12440152, 16006492, 21256917, 21413024 and 7 more]; SLC22A16 [PMID 15963465, 21413024]; SLC22A2 [PMID 9260930, 9830022, 12440152, 16006492, 17220237, 19605544 and 7 more]; SLC22A3 [PMID 9830022, 10966924, 21256917, 21413024]; SLC22A4 [PMID 21413024, 27504015]; SLC2A1 [PMID 21265952, 21413024, 23615963]; SLC47A1 [PMID 19172157, 21413024, 27450509, 27989701, 32305507]; SLC47A2 [PMID 21413024, 27989701, 28629854, 32305507]; SLC5A1 [PMID 21413024, 23927891]; TNF [PMID 7956951, 20943792, 21413024]; YWHAZ [PMID 21413024, 35945655].
KCNMA1 is affected by 17beta-estradiol [PMID 18068743, 20660070, 30165855]; 17beta-hydroxy-5alpha-androstan-3-one [PMID 29581250]; 2-methylcholine [PMID 21179406]; 3,3',5,5'-tetrabromobisphenol A [PMID 35321852]; 3-isobutyl-1-methyl-7H-xanthine [PMID 28628672]; Aflatoxin B2 alpha [PMID 30157460]; Arsenic [PMID 25304211]; Arsenic Trioxide [PMID 20458559]; CGP 52608 [PMID 28238834]; Glucose [PMID 21413024]; Lasiocarpine [PMID 32234424, 35690182]; N-Nitrosopyrrolidine [PMID 32234424, 35690182]; NS 1619 [PMID 21413024]; O-methyleugenol [PMID 32234424, 35690182]; T-2 toxin [PMID 31863870]; acrylamide [PMID 35690182]; aflatoxin B1 [PMID 30157460, 31555880, 32234424, 35690182]; all-trans-retinoic acid [PMID 23724009]; amiodarone [PMID 19774075]; aristolochic acid A [PMID 33212167]; benzo[a]pyrene [PMID 20064835, 22316170, 27901495, 30157460, 31555880, 32234424 and 1 more]; benzo[e]pyrene [PMID 30157460]; bis(2-chloroethyl) sulfide [PMID 25102026]; bis(2-ethylhexyl) phthalate [PMID 31163220]; bisphenol A [PMID 31601247].
KCNMA1 is affected by cisplatin [PMID 19561079, 21858171, 27392435]; clothianidin [PMID 31626844, 35690182]; dexamethasone [PMID 28628672]; endosulfan [PMID 29391264, 30090376]; fulvestrant [PMID 31601247]; indometacin [PMID 28628672]; lithocholic acid [PMID 18650555, 22123969]; malathion [PMID 37047231]; methapyrilene [PMID 30157460, 31555880, 35690182]; methotrexate [PMID 24449571]; nickel atom [PMID 14575637, 24768652, 25583101]; pentanal [PMID 26079696]; piroxicam [PMID 21858171]; poly(ethylene glycol) [PMID 24888373]; progesterone [PMID 16102753, 18068743, 20660070, 21795739]; propanal [PMID 26079696]; silicon dioxide [PMID 25895662]; sodium arsenite [PMID 28589171, 29301061, 37682722]; tamoxifen [PMID 21413024]; temozolomide [PMID 31758290]; tetraethylammonium [PMID 18068743, 21413024]; trichostatin A [PMID 14575637, 24935251].
KCNMA1 is in a complex with KCNMB1; RORA.